Ortholog: spheroidene monooxygenase
KEGG ortholog K09847
Symbol: crtA
EC: 1.14.15.9

[Reactions catalysed]
Spirilloxanthin + 2 Oxygen + 4 Reduced ferredoxin + 4 H+ <=> 2-Ketospirilloxanthin + 3 H2O + 4 Oxidized ferredoxin (R07525)
2-Ketospirilloxanthin + 2 Oxygen + 4 Reduced ferredoxin + 4 H+ <=> 2,2'-Diketospirilloxanthin + 3 H2O + 4 Oxidized ferredoxin (R07526)
Spheroidene + 2 Oxygen + 4 Reduced ferredoxin + 4 H+ <=> Spheroidenone + 3 H2O + 4 Oxidized ferredoxin (R07537)
Hydroxyspheroidene + 2 Oxygen + 4 Reduced ferredoxin + 4 H+ <=> Hydroxyspheroidenone + 3 H2O + 4 Oxidized ferredoxin (R07538)

[Pathways]
Carotenoid biosynthesis (map00906)
Metabolic pathways (map01100)
Biosynthesis of secondary metabolites (map01110)

[Functional classification]
Enzymes > 1. Oxidoreductases > 1.14  Acting on paired donors, with incorporation or reduction of molecular oxygen > 1.14.15  With reduced iron-sulfur protein as one donor, and incorporation of one atom of oxygen into the other donor > 1.14.15.9  spheroidene monooxygenase

[Cross-references]
GO: 0043823

[References]
Gerjets T et al. Catalytic properties of the expressed acyclic carotenoid 2-ketolases from Rhodobacter capsulatus and Rubrivivax gelatinosus. Biochim Biophys Acta 1791:125-31 (2009) doi:10.1016/j.bbalip.2008.12.006
